Zur regulon
Escherichia coli K-12 MG1655, RegulonDB 14.5

Zur, "zinc uptake regulator," regulates genes involved in the Zn2+ ABC transporter uptake system and genes involved in the expression of alternative ribosomal proteins. The active conformation of Zur is observed when it is in a reduced form and when it is bound to Zn(II). The oxidized form of Zur does not bind to DNA or zinc. Zur is not autoregulated Zur, which belongs to the Fur family , appears to have a DNA-binding site in the N-terminal domain, around residue 65, and a signal-recognition site in the C-terminal domain. This protein has two Zn(II)-binding sites: site A, which only binds to Zn(II), and site B (the sensor site), which binds to Zn(II) and Co(II) with high and low affinities, respectively. Zur is able to form dimers, even in the absence of zinc . The 23-bp palindrome consensus sequence for Zur-binding sites of gamma-proteobacteria, including Escherichia coli, has been determined by computational analysis. The thermodynamic profile of Zur-DNA interactions directly correlates with the physiological response at different promoters Tyr45 and Arg65 interactions with Zur-box purines define the recognition motif. Zurs unbinding rate from DNA is sensitive to Zur concentration in a biphasic way; this was the first reporting of such a biphasic manner. These kinds of mechanisms could facilitate transcription switching between repression and derepression A zur mutant enhanced cell survival when cells were exposed to biocides .

Encoded by: zur
Also called: ZnuR; YjbK; Zur
Active forms: Zur-Zn2+ DNA-binding transcriptional repressor
Effectors that activate it: Zn2+
Regulator type: transcription factor
Targets: 7 genes (0 activated, 7 repressed, 0 both)
Sequences: binding site in capitals, flanks in lower case

Regulated transcription units and genes:
- pliG: pliG, inhibitor of g-type lysozyme
    repressor when bound to Zn2+, site agggattgttATATTATAACAGTTCATCGTACTcattctgaac at -34.0 from the first gene; strong evidence (a person inferred or reviewed a computer inference of sequence function based on similarity to a consensus sequence.; binding of purified proteins; gene expression analysis). PMID 25369000
- znuCB (promoter znuCp, sigma70): znuC, Zn2+ ABC transporter ATP binding subunit; znuB, Zn2+ ABC transporter membrane subunit
    repressor when bound to Zn2+, site atgaatatgaGAAGTGTGATATTATAACATTTCatgactactg at -10.0 from the transcription start; strong evidence (binding of purified proteins; a person inferred or reviewed a computer inference of sequence function based on similarity to a consensus sequence.; gene expression analysis). PMID 10816566, 11397910, 9680209, 22210763
- znuA (promoter znuAp, sigma38): znuA, Zn2+ ABC transporter periplasmic binding protein
    repressor when bound to Zn2+, site cagtagtcatGAAATGTTATAATATCACACTTCtcatattcat at 38.0 from the transcription start; strong evidence (binding of purified proteins; a person inferred or reviewed a computer inference of sequence function based on similarity to a consensus sequence.; gene expression analysis). PMID 10816566, 9680209, 11397910, 22210763
- zinT (promoter zinTp, sigma70): zinT, metal-binding protein ZinT
    repressor when bound to Zn2+, site tgcattttgcTATATGTTACAATATAACATTACacatcatata at -16.0 from the transcription start; weak evidence (automated inference based on similarity to consensus sequences). PMID 12904577
- ykgMO (promoter ykgMp, sigma70): ykgM, 50S ribosomal subunit protein L31B; ykgO, 50S ribosomal subunit protein L36B
    repressor when bound to Zn2+, site tatctttatgGTTATGTTATAACATAACAGGTAaaaatgatga at 11.0 from the transcription start; weak evidence (automated inference based on similarity to consensus sequences; a person inferred or reviewed a computer inference of sequence function based on similarity to a consensus sequence.; gene expression analysis; high-throughput dna affinity purification (dap) sequencing). PMID 12904577, 19734316, 32209634, 34824476
